miRNA degrading enzymes
Homo sapiens pathway, WikiPathways WP4316
Classified as: microRNA pathway

MicroRNAs (miRNAs) are short RNAs that are important for the regulation of numerous biological processes. Accordingly, the expression of miRNAs is itself tightly controlled by mechanisms acting at the level of transcription as well as processing of miRNA precursors. Recently, active degradation of mature miRNAs has been identified as another mechanism that is important for miRNA homeostasis. In cultured human cells, ribosomal RNA processing protein 41 (RRP41) and polynucleotide phosphorylase (PNPT1) degrade specific miRNAs in the 3'-to-5'direction. (Adapted from Großhans H. et al 2012.)


Also drawn, without a connecting line: RRP41 (EXOSC4); XRN1; PNPT1

Genes and proteins (3): EXOSC4, PNPT1, XRN1

Diagram labels: miRNA; 3'-P
References:
- Rüegger S et al. (2012) MicroRNA turnover: when, how, and why. Trends Biochem Sci. PMID 22921610
- Zhang Z et al. (2012) MicroRNA degradation and turnover: regulating the regulators. Wiley Interdiscip Rev RNA. PMID 22461385